Relations of Homo sapiens HCAR2 in Comparative Toxicogenomics Database, through Pathway Commons
This database curates links between chemicals and genes. Its gene-to-gene pairs are inferred by rule, often only because both genes are linked to the same chemical, so the cited papers may not show a direct effect.

HCAR2 catalyses a step that precedes the step catalysed by CGA [PMID 17124637, 20655299, 23071612]; CGB3 [PMID 17124637, 19541795, 20655299]; CGB5 [PMID 17124637, 19541795, 20655299]; CGB8 [PMID 17124637, 19541795, 20655299]; CYP1A1 [PMID 10874126, 16386710]; CYP26A1 [PMID 12091498, 16386710, 17460545, 25492813]; CYP2C8 [PMID 10874126, 16386710]; CYP2C9 [PMID 10874126, 16386710]; CYP3A4 [PMID 10874126, 16386710]; LHB [PMID 17124637, 20655299, 23071612].
HCAR2 changes the state of AKR1C3 [PMID 16386710, 32588086]; ALB [PMID 16386710, 16569428, 16608438, 17184834, 17217919]; AMBP [PMID 16386710, 16461020]; ANGPT2 [PMID 16386710, 17170094]; APOA2 [PMID 8668150, 16386710]; APOD [PMID 16386710, 28182653]; APP [PMID 16386710, 17199430, 19476501]; AREG [PMID 16386710, 17763283]; ARRB2 [PMID 17124637, 20655299, 25191754]; ATG12 [PMID 16386710, 28978663]; ATG5 [PMID 16386710, 28978663]; BAX [PMID 16242776, 16386710]; BID [PMID 16386710, 18098270]; BTG2 [PMID 16386710, 16782888]; CAMK2G [PMID 16386710, 17431504]; CARM1 [PMID 17124637, 20360387, 20655299]; CASP3 [PMID 15703382, 16135400, 16242776, 16291826, 16386710, 16568081 and 8 more]; CASP7 [PMID 16166294, 16386710]; CASP8 [PMID 16135400, 16242776, 16386710, 18098270]; CASP9 [PMID 16166294, 16386710, 16826196, 17387344, 17701358]; CCK [PMID 20363624]; CCNA2 [PMID 12012012, 16386710]; CCNE1 [PMID 16386710, 16765349, 16766008]; CCNH [PMID 16386710, 16935935]; CD1D [PMID 16386710, 17392484].
HCAR2 changes the state of CDK2 [PMID 12012012, 16386710, 16765349, 16766008]; CEBPA [PMID 16226872, 16325577, 16386710, 16608438]; CEBPB [PMID 16352814, 16386710, 17656649, 19690170]; CEBPE [PMID 16386710, 17431504]; CRABP2 [PMID 15958702, 16386710, 16919229, 16979656, 17387344]; CREBBP [PMID 16386710, 16417649, 16757381, 17307735]; CRIPTO [PMID 16386710, 16954206]; CRIPTO3 [PMID 16386710, 16954206]; CXCL12 [PMID 16386710, 17656649]; CXCL16 [PMID 16142401, 16386710]; CXCL8 [PMID 16386710, 17235257, 17763283]; CYP26A1 [PMID 16386710, 21906690]; CYP26B1 [PMID 16386710, 21906690]; CYP26C1 [PMID 16386710, 21906690]; CYP7A1 [PMID 16386710, 30709899]; DAXX [PMID 16386710, 19690170]; DFFA [PMID 16386710, 17701358, 17960384]; DISC1 [PMID 16293762, 17124637, 20655299]; DPYSL2 [PMID 16386710, 17229153]; DRD2 [PMID 16386710, 26655721]; ESR1 [PMID 17124637, 20360387, 20655299]; FOLR2 [PMID 16386710, 16740727]; FOS [PMID 16386710, 30709899]; GCG [PMID 838844, 20363624]; GDNF [PMID 16386710, 16849523].
HCAR2 changes the state of GH1 [PMID 838844, 1890151, 20363624]; GLP1R [PMID 17124637, 20655299, 25191754]; GRK2 [PMID 17124637, 20655299, 25191754]; H3-4 [PMID 15959780, 16386710]; H4C1 [PMID 16386710, 17079450]; H4C11 [PMID 16386710, 17079450]; H4C12 [PMID 16386710, 17079450]; H4C13 [PMID 16386710, 17079450]; H4C14 [PMID 16386710, 17079450]; H4C15 [PMID 16386710, 17079450]; H4C16 [PMID 16386710, 17079450]; H4C2 [PMID 16386710, 17079450]; H4C3 [PMID 16386710, 17079450]; H4C4 [PMID 16386710, 17079450]; H4C5 [PMID 16386710, 17079450]; H4C6 [PMID 16386710, 17079450]; H4C8 [PMID 16386710, 17079450]; H4C9 [PMID 16386710, 17079450]; HAS2 [PMID 16386710, 17307735]; HGF [PMID 11223164, 16386710, 17170094]; HNF4A [PMID 16386710, 30709899]; HRH2 [PMID 17124637, 20655299]; IFNG [PMID 11970994, 16386710, 16872382]; IGF2 [PMID 16386710, 16680587]; IGF2R [PMID 16386710, 16680587].
HCAR2 changes the state of IL10 [PMID 16386710, 16872382, 17209053]; IL12A [PMID 16386710, 17118196]; IL12B [PMID 16386710, 17118196]; IL1B [PMID 16386710, 26892147]; IL2 [PMID 12421932, 16386710]; IL4 [PMID 16386710, 16872382]; IL6 [PMID 16386710, 17763283]; INHBA [PMID 17124637, 20074812, 20655299]; INS [PMID 16386710, 16473924]; IRF1 [PMID 16386710, 16530516]; ITGAV [PMID 11369141, 11718225, 16386710]; ITGB1 [PMID 11369141, 11718225, 16386710]; JUN [PMID 16386710, 30709899]; LCN1 [PMID 16386710, 16461020]; LCN2 [PMID 16386710, 16671099]; LTB4R2 [PMID 11006272]; MAPK1 [PMID 16389067, 16674924]; MAPK3 [PMID 16389067, 16674924]; MAPT [PMID 16386710, 16417947, 26655721]; MED1 [PMID 16386710, 17307735]; MIR223 [PMID 16325577, 16386710]; MMP2 [PMID 16386710, 21274875, 24374174]; NCOA1 [PMID 15578590, 16386710]; NCOA2 [PMID 15578590, 16386710]; NCOA3 [PMID 15578590, 16386710, 16456540, 17307735].
HCAR2 changes the state of NFIA [PMID 16325577, 16386710]; NOS2 [PMID 16386710, 17306764]; NPHS1 [PMID 12660332, 16386710]; NPM1 [PMID 16386710, 17318229]; NR1I3 [PMID 16386710, 31312845]; NR4A1 [PMID 14592536, 16386710]; NR6A1 [PMID 16386710, 16954206]; OBP2A [PMID 16386710, 16461020]; PARP1 [PMID 14519626, 16168621, 16386710, 16826196, 17387344, 21626648 and 1 more]; PAX3 [PMID 16386710, 17229153]; PCNA [PMID 16055921, 16386710]; PDE4B [PMID 16293762, 17124637, 20655299]; PDK4 [PMID 16386710, 16757381]; PML [PMID 12130515, 16386710, 16935935, 28130038]; POU2F1 [PMID 16352814, 16386710]; PPARG [PMID 14506281, 16386710]; PPP2CA [PMID 16206244, 16386710]; PRAME [PMID 16179254, 16386710]; PRL [PMID 17124637, 20074812, 20655299]; PRMT1 [PMID 16386710, 16782888]; PTGDS [PMID 16386710, 16461020, 22043816]; PTK2 [PMID 11369141, 12431242, 12826277, 14519626, 15688020, 16168621 and 23 more]; RAP1B [PMID 17124637, 20655299, 21693435]; RARA [PMID 1318502, 12130515, 14592536, 15171703, 15578590, 16055921 and 14 more]; RARB [PMID 15958702, 15959780, 16386710, 16740727, 17079450, 17387344 and 1 more].
HCAR2 changes the state of RARG [PMID 1318502, 9144408, 12504905, 15615532, 16386710, 16417947 and 8 more]; RB1 [PMID 16226872, 16386710]; RBL2 [PMID 16206244, 16386710]; RBP1 [PMID 16386710, 17079450]; RBP4 [PMID 16386710, 16461020]; RORB [PMID 16386710, 31195007]; RXRA [PMID 14592536, 15171703, 16386710, 16757381, 16946489, 17306764 and 6 more]; RXRB [PMID 15958702, 16386710, 23843199]; RXRG [PMID 16386710, 23843199]; SAT1 [PMID 14506281, 16386710]; SCN2A [PMID 16386710, 26655721]; SIN3A [PMID 16386710, 16782888]; SLCO1A2 [PMID 16386710, 22474172]; SNAP25 [PMID 16386710, 26655721]; SP1 [PMID 16386710, 16740727, 16757381, 17307735]; SPI1 [PMID 16352814, 16386710]; SPTAN1 [PMID 16386710, 16826196]; TFAP2A [PMID 16386710, 17229153, 17318229]; TFF1 [PMID 17124637, 20360387, 20655299]; TGFA [PMID 16386710, 16473924]; TGFB1 [PMID 16386710, 17098229]; TGFB2 [PMID 15970678, 16386710, 16473924]; THRB [PMID 16386710, 31566444]; TP53 [PMID 15674351, 16386710]; TUBB3 [PMID 16386710, 26655721].
HCAR2 changes the state of VDR [PMID 16386710, 22474172]; VEGFA [PMID 16096774, 16116481, 16386710, 17170094, 19910455]; XAF1 [PMID 16386710, 16530516]; ZMYND8 [PMID 16386710, 26655721].
HCAR2 controls expression of ABCA1; PPARG [PMID 16386710].
HCAR2 controls production of 3',5'-cyclic AMP [PMID 17124637, 20655299]; all-trans-retinoic acid [PMID 16386710].
HCAR2 has its expression controlled by INS [PMID 28628672]; TGFB1 [PMID 30165855].
HCAR2 has its state changed by ATG5 [PMID 15929991, 25943029]; BECN1 [PMID 15929991, 25943029]; CXCL8 [PMID 25435355, 28238931]; HSPA1A [PMID 25435355, 31730894]; PPARA [PMID 15929991, 20404010]; SLC13A5 [PMID 15929991, 32634519].
HCAR2 is affected by 17beta-estradiol [PMID 30165855, 31614463, 36828454]; 3-hydroxybutyric acid [PMID 19223991]; 3-isobutyl-1-methyl-7H-xanthine [PMID 28628672]; 3-phenylpropionic acid; Gold [PMID 29705079]; Lactic Acid [PMID 30851411]; N(alpha)-methyl-L-tryptophan [PMID 22595364, 31054353]; Niacin [PMID 15929991, 17430113, 19223991]; Nicotinic acid [PMID 15929991, 17430113, 19223991]; S-(1,2-dichlorovinyl)-L-cysteine [PMID 35811015]; aflatoxin B1 [PMID 27153756]; all-trans-retinoic acid [PMID 33167477]; alpha phellandrene [PMID 25075043]; aristolochic acid A [PMID 33212167]; benzo[a]pyrene [PMID 25435355, 27901495]; bisphenol F [PMID 28628672]; cadmium atom [PMID 35301059]; cisplatin [PMID 27392435]; citraconic acid; cyclosporin A [PMID 27989131]; dexamethasone [PMID 28628672]; folic acid [PMID 21867686]; indometacin [PMID 28628672]; leflunomide [PMID 28988120]; lipopolysaccharide [PMID 10027076, 25890327, 35811015].
HCAR2 is affected by protein kinase inhibitor [PMID 28003376]; pyrazoles; rotenone [PMID 29955902]; silicon dioxide [PMID 25895662]; sodium arsenite [PMID 28595984, 34032870, 37682722]; tetrazoles; trans-cinnamic acid; urethane [PMID 28818685].